Metabolic pathways - Dolosigranulum pigrum in Dolosigranulum pigrum (part 2 of 3)
Subsystem of iDPM21RW: Model of Dolosigranulum pigrum 83VPs KB5 (BioModels MODEL2012220003), a genome-scale metabolic model of Dolosigranulum pigrum. It holds 409 reactions and 239 genes.

133. Thymidylate synthase, EC 2.1.1.45
   DUMP + 5,10-Methylenetetrahydrofolate -> 7,8-Dihydrofolate + DTMP  (cytosol)
   Genes: WP_112787143.1 or WP_143333389.1

134. DTMP kinase, EC 2.7.4.9, 2.7.4.13, 2.7.4.12
   ATP + DTMP <-> ADP + DTDP  (cytosol)
   Genes: WP_143333075.1

135. Nucleoside-diphosphate kinase (ATP:dTDP), EC 2.7.4.6
   ATP + DTDP <-> ADP + DTTP  (cytosol)

136. Nucleoside triphosphate pyrophosphorylase (dttp), EC 3.6.1.9, 3.6.1.19
   DTTP + H2O -> DTMP + H+ + Diphosphate  (cytosol)
   Genes: WP_143333176.1

137. 5'-nucleotidase (dTMP), EC 3.1.3.35, 3.1.3.89, 3.1.3.5
   DTMP + H2O -> Phosphate + Thymidine  (cytosol)
   Genes: WP_112788087.1 or WP_143333026.1

138. Thymidine kinase (ATP:thymidine), EC 2.7.1.145, 2.7.1.21
   ATP + Thymidine -> ADP + DTMP + H+  (cytosol)
   Genes: WP_143333684.1

139. Thymidine phosphorylase, EC 2.4.2.4, 2.4.2.2
   Phosphate + Thymidine <-> 2-Deoxy-D-ribose 1-phosphate + Thymine  (cytosol)
   Genes: WP_143333671.1

140. Purine-nucleoside phosphorylase (Deoxyguanosine), EC 2.4.2.4, 2.4.2.1
   Deoxyguanosine + Phosphate <-> 2-Deoxy-D-ribose 1-phosphate + Guanine  (cytosol)
   Genes: WP_004636113.1

141. Purine-nucleoside phosphorylase (Deoxyinosine), EC 2.4.2.4, 2.4.2.1
   Deoxyinosine + Phosphate <-> 2-Deoxy-D-ribose 1-phosphate + Hypoxanthine  (cytosol)
   Genes: WP_004636113.1

142. Hypoxanthine phosphoribosyltransferase (Hypoxanthine), EC 2.4.2.8
   Hypoxanthine + 5-Phospho-alpha-D-ribose 1-diphosphate -> IMP + Diphosphate  (cytosol)
   Genes: WP_040376904.1

143. IMP cyclohydrolase, EC 2.1.2.3, 3.5.4.10
   H2O + IMP <-> 5-Formamido-1-(5-phospho-D-ribosyl)imidazole-4-carboxamide  (cytosol)

144. IMP dehydrogenase, EC 1.1.1.205
   H2O + IMP + NAD+ -> H+ + NADH + Xanthosine 5'-phosphate  (cytosol)
   Genes: WP_004635596.1

145. GMP synthase, EC 6.3.5.2
   ATP + L-Glutamine + H2O + Xanthosine 5'-phosphate -> AMP + L-Glutamate + GMP + 2 H+ + Diphosphate  (cytosol)
   Genes: WP_143333909.1

146. Dihydrofolate synthase, EC 6.3.2.12, 6.3.2.17
   ATP + Dihydropteroate + L-Glutamate -> ADP + 7,8-Dihydrofolate + H+ + Phosphate  (cytosol)
   Genes: WP_112767641.1 or WP_143332962.1

147. Glutamine synthetase, EC 6.3.1.2
   ATP + L-Glutamate + Ammonium -> ADP + L-Glutamine + H+ + Phosphate  (cytosol)
   Genes: WP_111951993.1

148. CTP synthase (glutamine), EC 6.3.4.2
   ATP + L-Glutamine + H2O + UTP -> ADP + CTP + L-Glutamate + 2 H+ + Phosphate  (cytosol)
   Genes: WP_143333107.1

149. Nucleoside-triphosphatase (CTP), EC 3.6.1.5, 3.6.1.15
   CTP + H2O -> CDP + H+ + Phosphate  (cytosol)
   Genes: WP_143333288.1

150. Cytidylate kinase (CMP), EC 2.7.4.14, 2.7.4.25
   ATP + CMP <-> ADP + CDP  (cytosol)
   Genes: WP_112778881.1

151. Ribonucleoside-diphosphate reductase (CDP), EC 1.17.4.1
   CDP + Reduced thioredoxin -> DCDP + H2O + Oxidized thioredoxin  (cytosol)
   Genes: WP_004635878.1 or WP_040377069.1 or (WP_004635429.1 and WP_143333802.1) or (WP_004635433.1 and WP_143333802.1)

152. Cytidylate kinase (dCMP), EC 2.7.4.14, 2.7.4.25, 2.7.4.13
   ATP + DCMP <-> ADP + DCDP  (cytosol)
   Genes: WP_112778881.1

153. Nucleoside triphosphate pyrophosphorylase (ctp), EC 3.6.1.65, 3.6.1.8, 3.6.1.9
   CTP + H2O -> CMP + H+ + Diphosphate  (cytosol)
   Genes: WP_143333176.1

154. Ribonucleoside triphosphate reductase  CTP, EC 1.17.4.2
   CTP + Reduced thioredoxin -> DCTP + H2O + Oxidized thioredoxin  (cytosol)
   Genes: WP_143333860.1

155. Nucleoside triphosphate pyrophosphorylase (dctp), EC 3.6.1.65, 3.6.1.9, 3.6.1.12
   DCTP + H2O -> DCMP + H+ + Diphosphate  (cytosol)
   Genes: WP_143333176.1

156. 5'-nucleotidase (dCMP), EC 3.1.3.89, 3.1.3.5
   DCMP + H2O -> Deoxycytidine + Phosphate  (cytosol)
   Genes: WP_112788087.1 or WP_143333026.1

157. Deoxycytidine kinase, EC 2.7.1.145, 2.7.1.74, 2.7.1.213
   ATP + Deoxycytidine -> ADP + DCMP + H+  (cytosol)
   Genes: WP_040376958.1

158. Deoxycytidine deaminase, EC 3.5.4.5
   Deoxycytidine + H+ + H2O -> Deoxyuridine + Ammonium  (cytosol)
   Genes: WP_143333425.1

159. Deoxyuridine kinase (ATP:Deoxyuridine), EC 2.7.1.145, 2.7.1.21
   ATP + Deoxyuridine -> ADP + DUMP + H+  (cytosol)
   Genes: WP_143333684.1

160. 5'-nucleotidase (dUMP), EC 3.1.3.89, 3.1.3.5
   DUMP + H2O -> Deoxyuridine + Phosphate  (cytosol)
   Genes: WP_112788087.1 or WP_143333026.1

161. Uridylate kinase (dUMP), EC 2.7.4.9, 2.7.4.13, 2.7.4.4
   ATP + DUMP <-> ADP + DUDP  (cytosol)
   Genes: WP_112767974.1 or WP_112778881.1 or WP_143333075.1

162. Gamma-glutamylcysteine synthetase, EC 6.3.2.2
   ATP + L-Cysteine + L-Glutamate -> ADP + Gamma-L-Glutamyl-L-cysteine + H+ + Phosphate  (cytosol)
   Genes: WP_112767615.1

163. Glutathione synthetase, EC 6.3.2.3
   ATP + Gamma-L-Glutamyl-L-cysteine + Glycine -> ADP + Reduced glutathione + H+ + Phosphate  (cytosol)

164. Glutathione oxidoreductase, EC 1.8.1.7
   Oxidized glutathione + H+ + NADPH <-> 2 Reduced glutathione + NADP+  (cytosol)
   Genes: WP_111973920.1 or WP_143333137.1

165. Glutathione peridoxase, EC 1.11.1.9
   2 Reduced glutathione + Hydrogen peroxide -> Oxidized glutathione + 2 H2O  (cytosol)
   Genes: WP_112787496.1

166. Lactoylglutathione lyase, EC 4.4.1.5
   Reduced glutathione + Methylglyoxal -> (R)-S-Lactoylglutathione  (cytosol)
   Genes: WP_112767566.1

167. Hydroxyacylglutathione hydrolase, EC 3.1.2.6
   H2O + (R)-S-Lactoylglutathione -> Reduced glutathione + H+ + D-Lactate  (cytosol)
   Genes: WP_111950268.1 or WP_143333396.1

168. Glutamate dehydrogenase (NADP), EC 1.4.1.4, 1.4.1.13, 1.4.1.3
   L-Glutamate + H2O + NADP+ <-> 2-Oxoglutarate + H+ + NADPH + Ammonium  (cytosol)
   Genes: WP_143333535.1

169. 2-Oxogluterate dehydrogenase, EC 1.2.4.2, 1.8.1.4, 2.3.1.61, 1.2.1.52
   2-Oxoglutarate + CoA + NAD+ -> CO2 + NADH + Succinyl-CoA  (cytosol)
   Genes: WP_111950218.1

170. Homoserine O-succinyltransferase, EC 2.3.1.46
   L-Homoserine + Succinyl-CoA -> CoA + O-Succinyl-L-homoserine  (cytosol)
   Genes: WP_143333006.1

171. Tetrahydrodipicolinate succinylase, EC 2.3.1.117
   H2O + Succinyl-CoA + 2,3,4,5-Tetrahydrodipicolinate -> CoA + N-Succinyl-2-L-amino-6-oxoheptanedioate  (cytosol)

172. Succinyldiaminopimelate transaminase, EC 2.6.1.17
   2-Oxoglutarate + N-Succinyl-LL-2,6-diaminoheptanedioate <-> L-Glutamate + N-Succinyl-2-L-amino-6-oxoheptanedioate  (cytosol)

173. Glutamate racemase, EC 5.1.1.3
   D-Glutamate <-> L-Glutamate  (cytosol)
   Genes: WP_112778908.1

174. Glutamyl-tRNA synthetase, EC 6.1.1.17, 6.1.1.24, 6.1.1.-
   ATP + L-Glutamate + TRNA (Glu) -> AMP + L-Glutamyl-tRNA(Glu) + Diphosphate  (cytosol)
   Genes: WP_143332999.1

175. Glutamyl-tRNA reductase, EC 1.2.1.70
   L-Glutamyl-tRNA(Glu) + H+ + NADPH -> L-Glutamate 1-semialdehyde + NADP+ + TRNA (Glu)  (cytosol)

176. Glutamate-1-semialdehyde aminotransferase, EC 5.4.3.8
   L-Glutamate 1-semialdehyde <-> 5-Amino-4-oxopentanoate  (cytosol)

177. Porphobilinogen synthase, EC 4.2.1.24
   2 5-Amino-4-oxopentanoate -> H+ + 2 H2O + Porphobilinogen  (cytosol)

178. Hydroxymethylbilane synthase, EC 2.5.1.61, 4.3.1.8
   H2O + 4 Porphobilinogen -> Hydroxymethylbilane + 4 Ammonium  (cytosol)

179. Uroporphyrinogen-III synthase, EC 4.2.1.75
   Hydroxymethylbilane -> H2O + Uroporphyrinogen III  (cytosol)

180. Uroporphyrinogen decarboxylase (uroporphyrinogen III), EC 4.1.1.37
   4 H+ + Uroporphyrinogen III -> 4 CO2 + Coproporphyrinogen III  (cytosol)

181. Isoleucine transaminase, EC 2.6.1.42
   2-Oxoglutarate + L-Isoleucine <-> (S)-3-Methyl-2-oxopentanoate + L-Glutamate  (cytosol)
   Genes: WP_143333687.1

182. Leucine transaminase, EC 2.6.1.42, 2.6.1.67, 2.6.1.6
   2-Oxoglutarate + L-Leucine <-> 4-Methyl-2-oxopentanoate + L-Glutamate  (cytosol)
   Genes: WP_143333687.1

183. Phenylalanine transaminase, EC 2.6.1.42, 2.6.1.1, 2.6.1.57, 2.6.1.58, 2.6.1.5, 2.6.1.9
   2-Oxoglutarate + L-Phenylalanine <-> L-Glutamate + Phenylpyruvate  (cytosol)

184. Tryptophan transaminase, EC 2.6.1.27
   2-Oxoglutarate + L-Tryptophan <-> L-Glutamate + Indolepyruvate  (cytosol)
   Genes: WP_111949636.1

185. 2-keto-4-methylthiobutyrate transamination, EC 2.6.1.57, 2.6.1.5
   L-Glutamate + 2-keto-4-methylthiobutyrate -> 2-Oxoglutarate + L-Methionine  (cytosol)
   Genes: WP_111949636.1

186. Valine transaminase, EC 2.6.1.42, 2.6.1.6
   2-Oxoglutarate + L-Valine <-> 3-Methyl-2-oxobutanoate + L-Glutamate  (cytosol)
   Genes: WP_143333687.1

187. Glutamine phosphoribosyldiphosphate amidotransferase, EC 2.4.2.14
   L-Glutamine + H2O + 5-Phospho-alpha-D-ribose 1-diphosphate -> L-Glutamate + Diphosphate + 5-Phospho-beta-D-ribosylamine  (cytosol)

188. Phosphoribosylglycinamide synthase, EC 6.3.4.13
   ATP + Glycine + 5-Phospho-beta-D-ribosylamine <-> ADP + N1-(5-Phospho-D-ribosyl)glycinamide + H+ + Phosphate  (cytosol)

189. 5'-nucleotidase (GMP), EC 3.1.3.5
   GMP + H2O -> Guanosine + Phosphate  (cytosol)
   Genes: WP_143333026.1

190. 5'-nucleotidase (XMP), EC 3.1.3.5
   H2O + Xanthosine 5'-phosphate -> Phosphate + Xanthosine  (cytosol)
   Genes: WP_143333026.1

191. Purine-nucleoside phosphorylase (Xanthosine), EC 2.4.2.1, 2.4.2.-
   Phosphate + Xanthosine <-> Alpha-D-Ribose 1-phosphate + Xanthine  (cytosol)
   Genes: WP_004636113.1

192. Purine-nucleoside phosphorylase (Inosine), EC 2.4.2.15, 2.4.2.1
   Inosine + Phosphate <-> Hypoxanthine + Alpha-D-Ribose 1-phosphate  (cytosol)
   Genes: WP_004636113.1

193. Pyrimidine-nucleoside phosphorylase (cytosine), EC 2.4.2.2
   Cytosine + Alpha-D-Ribose 1-phosphate -> Cytidine + Phosphate  (cytosol)
   Genes: WP_143333671.1

194. Cytidine deaminase, EC 3.5.4.5
   Cytidine + H+ + H2O -> Ammonium + Uridine  (cytosol)
   Genes: WP_143333425.1

195. Uridine hydrolase, EC 3.2.2.3
   H2O + Uridine -> D-Ribose + Uracil  (cytosol)
   Genes: WP_143333116.1

196. Uracil phosphoribosyltransferase, EC 2.4.2.9
   5-Phospho-alpha-D-ribose 1-diphosphate + Uracil -> Diphosphate + UMP  (cytosol)
   Genes: WP_112778939.1

197. UMP kinase, EC 2.7.4.14, 2.7.4.22, 2.7.4.4
   ATP + UMP <-> ADP + UDP  (cytosol)
   Genes: WP_112767974.1 or WP_112778881.1

198. Uridine kinase  ATPUridine, EC 2.7.1.213, 2.7.1.48
   ATP + Uridine -> ADP + H+ + UMP  (cytosol)
   Genes: WP_004636759.1

199. Uridine kinase (GTP:Uridine), EC 2.7.1.48
   GTP + Uridine -> GDP + H+ + UMP  (cytosol)
   Genes: WP_004636759.1

200. Uridine kinase (ITP:Uridine), EC 2.7.1.48
   ITP + Uridine -> H+ + IDP + UMP  (cytosol)
   Genes: WP_004636759.1

201. Cytidine hydrolase, EC 3.2.2.3, 3.2.2.8
   Cytidine + H2O -> Cytosine + D-Ribose  (cytosol)
   Genes: WP_143333116.1

202. Cytosine deaminase, EC 3.5.4.1
   Cytosine + H+ + H2O -> Ammonium + Uracil  (cytosol)
   Genes: WP_143332955.1 or WP_143332956.1 or WP_143333690.1

203. ATP:cytidine 5'-phosphotransferase, EC 2.7.1.213, 2.7.1.48
   ATP + Cytidine -> ADP + CMP + H+  (cytosol)
   Genes: WP_004636759.1

204. Cytidine kinase (GTP), EC 2.7.1.213, 2.7.1.48
   Cytidine + GTP -> CMP + GDP + H+  (cytosol)
   Genes: WP_004636759.1

205. ITP:cytidine 5'-phosphotransferase, EC 2.7.1.48
   Cytidine + ITP -> CMP + H+ + IDP  (cytosol)
   Genes: WP_004636759.1

206. Xanthine phosphoribosyltransferase, EC 2.4.2.8, 2.4.2.22
   5-Phospho-alpha-D-ribose 1-diphosphate + Xanthine -> Diphosphate + Xanthosine 5'-phosphate  (cytosol)
   Genes: WP_004636939.1

207. Xanthosine hydrolase, EC 3.2.2.1
   H2O + Xanthosine -> D-Ribose + Xanthine  (cytosol)
   Genes: WP_143333116.1

208. 5'-nucleotidase (IMP), EC 3.1.3.5, 3.1.3.99
   H2O + IMP -> Inosine + Phosphate  (cytosol)
   Genes: WP_143333026.1

209. Inosine hydrolase, EC 3.2.2.1, 3.2.2.2, 3.2.2.8
   H2O + Inosine -> Hypoxanthine + D-Ribose  (cytosol)
   Genes: WP_143333116.1

210. 5-Methylcytosine aminohydrolase, EC 3.5.4.1
   H+ + H2O + 5-Methylcytosine <-> Ammonium + Thymine  (cytosol)
   Genes: WP_143333690.1

211. Beta-ketoacyl-ACP synthase (2), EC 2.3.1.180
   Acetyl-CoA + H+ + Malonyl-[acyl-carrier protein] -> Acetoacetyl-ACP + CO2 + CoA  (cytosol)
   Genes: WP_112787914.1 or WP_143333037.1 or (WP_112787914.1 and WP_143333037.1)

212. Serine O-acetyltransferase, EC 2.3.1.30
   Acetyl-CoA + L-Serine <-> O-Acetyl-L-serine + CoA  (cytosol)
   Genes: WP_077862601.1

213. O-acetyl-L-serine sulfhydrylase, EC 2.5.1.47
   O-Acetyl-L-serine + Thiosulfate -> Acetate + S-Sulfo-L-cysteine  (cytosol)
   Genes: WP_143333138.1

214. Pyruvate formate lyase, EC 2.3.1.54
   CoA + Pyruvate -> Acetyl-CoA + Formate  (cytosol)
   Genes: WP_111950428.1 or WP_112790173.1

215. AICART2, EC 6.3.4.23
   5-Amino-1-(5-Phospho-D-ribosyl)imidazole-4-carboxamide + ATP + Formate -> ADP + 5-Formamido-1-(5-phospho-D-ribosyl)imidazole-4-carboxamide + Phosphate  (cytosol)

216. Pyruvate flavodoxin oxidoreductase, EC 1.2.7.-, 1.2.7.1
   CoA + H+ + Pyruvate + Flavodoxin (oxidized) - obsolete -> Acetyl-CoA + CO2 + Flavodoxin (reduced) - obsolete  (cytosol)

217. Dihydroxyacetone phosphotransferase, EC 2.7.1.121
   Dihydroxyacetone + Phosphoenolpyruvate -> Dihydroxyacetone phosphate + Pyruvate  (cytosol)
   Genes: WP_143333875.1 or (WP_112787558.1 and WP_143333875.1) or (WP_112787558.1 and WP_143333252.1 and WP_143333875.1)

218. Fructose-bisphosphate aldolase, EC 4.1.2.13
   D-Fructose 1,6-bisphosphate <-> Dihydroxyacetone phosphate + Glyceraldehyde 3-phosphate  (cytosol)
   Genes: WP_004634719.1 or WP_004634742.1

219. D Fructose 1 phosphate D glyceraldehyde 3 phosphate lyase, EC 4.1.2.13
   D-Fructose 1-phosphate <-> Dihydroxyacetone phosphate + D-Glyceraldehyde  (cytosol)
   Genes: WP_004634742.1

220. Sedoheptulose 1,7-bisphosphate D-glyceraldehyde-3-phosphate-lyase, EC 4.1.2.13, 4.1.2.-
   Sedoheptulose 1,7-bisphosphate <-> Dihydroxyacetone phosphate + D-Erythrose 4-phosphate  (cytosol)
   Genes: WP_004634719.1

221. Methylglyoxal synthase, EC 4.2.3.3
   Dihydroxyacetone phosphate -> Methylglyoxal + Phosphate  (cytosol)
   Genes: WP_077863063.1 (can also be spontaneous)

222. Rhamnulose-1-phosphate aldolase, EC 4.1.2.19
   L-Rhamnulose 1-phosphate <-> Dihydroxyacetone phosphate + L-Lactaldehyde  (cytosol)

223. Tagatose-bisphosphate aldolase, EC 4.1.2.40
   D-Tagatose 1,6-biphosphate <-> Dihydroxyacetone phosphate + Glyceraldehyde 3-phosphate  (cytosol)
   Genes: WP_004634719.1 or WP_112767493.1

224. Triose-phosphate isomerase, EC 5.3.1.1
   Dihydroxyacetone phosphate <-> Glyceraldehyde 3-phosphate  (cytosol)
   Genes: WP_077863339.1 or WP_143333117.1

225. Transaldolase, EC 2.2.1.2
   Glyceraldehyde 3-phosphate + Sedoheptulose 7-phosphate <-> D-Erythrose 4-phosphate + D-Fructose 6-phosphate  (cytosol)
   Genes: WP_112788900.1 or WP_143333124.1

226. Transketolase, EC 2.2.1.1
   D-Erythrose 4-phosphate + D-Xylulose 5-phosphate <-> D-Fructose 6-phosphate + Glyceraldehyde 3-phosphate  (cytosol)
   Genes: WP_143333540.1

227. Mannitol-1-phosphate 5-dehydrogenase, EC 1.1.1.17
   D-Mannitol 1-phosphate + NAD+ <-> D-Fructose 6-phosphate + H+ + NADH  (cytosol)
   Genes: WP_143333298.1

228. Mannose-6-phosphate isomerase, EC 5.3.1.8
   D-Mannose 6-phosphate <-> D-Fructose 6-phosphate  (cytosol)
   Genes: WP_143333032.1

229. Sorbitol-6-phosphate dehydrogenase, EC 1.1.1.140
   NAD+ + D-Sorbitol 6-phosphate <-> D-Fructose 6-phosphate + H+ + NADH  (cytosol)

230. 3-deoxy -D-manno-octulosonic -acid 8-phosphate synthase, EC 2.5.1.55
   D-Arabinose 5-phosphate + H2O + Phosphoenolpyruvate -> 3-Deoxy-D-manno-octulosonate 8-phosphate + Phosphate  (cytosol)

231. 3-phosphoshikimate 1-carboxyvinyltransferase, EC 2.5.1.19
   Phosphoenolpyruvate + Shikimate 5-phosphate <-> 5-O-(1-Carboxyvinyl)-3-phosphoshikimate + Phosphate  (cytosol)

232. Chorismate synthase, EC 4.2.3.5
   5-O-(1-Carboxyvinyl)-3-phosphoshikimate -> Chorismate + Phosphate  (cytosol)

233. Chorismate mutase, EC 5.4.99.5
   Chorismate -> Prephenate  (cytosol)

234. Prephenate dehydratase, EC 4.2.1.51, 4.2.1.91
   H+ + Prephenate -> CO2 + H2O + Phenylpyruvate  (cytosol)

235. Pyruvate kinase, EC 2.7.1.40
   ADP + H+ + Phosphoenolpyruvate -> ATP + Pyruvate  (cytosol)
   Genes: WP_004635767.1

236. UDP-N-acetylglucosamine 1-carboxyvinyltransferase, EC 2.5.1.7
   Phosphoenolpyruvate + UDP-N-acetyl-D-glucosamine -> Phosphate + UDP-N-acetyl-3-O-(1-carboxyvinyl)-D-glucosamine  (cytosol)
   Genes: WP_004634703.1 or WP_143333681.1

237. UDP-N-acetylenolpyruvoylglucosamine reductase, EC 1.3.1.98
   H+ + NADPH + UDP-N-acetyl-3-O-(1-carboxyvinyl)-D-glucosamine -> NADP+ + UDP-N-acetylmuramate  (cytosol)
   Genes: WP_143333904.1

238. Aspartate carbamoyltransferase, EC 2.1.3.2
   L-Aspartate + Carbamoyl phosphate -> N-Carbamoyl-L-aspartate + H+ + Phosphate  (cytosol)
   Genes: WP_111950788.1

239. Dihydroorotase, EC 3.5.2.3
   (S)-Dihydroorotate + H2O <-> N-Carbamoyl-L-aspartate + H+  (cytosol)
   Genes: WP_143333702.1

240. Malic enzyme (NADP), EC 1.1.1.40
   L-Malate + NADP+ -> CO2 + NADPH + Pyruvate  (cytosol)
   Genes: WP_143333649.1

241. Maleate cis trans isomerase, EC 5.2.1.1
   Maleate <-> Fumarate  (cytosol)

242. Alcohol dehydrogenase  reverse rxn  acetaldehyde   ethanol, EC 1.1.1.71, 1.1.1.1
   Acetaldehyde + H+ + NADH -> Ethanol + NAD+  (cytosol)
   Genes: WP_111952043.1

243. Alcohol dehydrogenase (ethanol), EC 1.1.1.71, 1.1.1.1
   Ethanol + NAD+ <-> Acetaldehyde + H+ + NADH  (cytosol)
   Genes: WP_111952043.1

244. 3  nucleotidase  3  UMP, EC 3.1.3.6
   H2O + 3'-UMP -> Phosphate + Uridine  (cytosol)
   Genes: WP_143333026.1

245. 3  nucleotidase  3  cMP, EC 3.1.3.6
   H2O + 3'-cmp -> Cytidine + Phosphate  (cytosol)
   Genes: WP_143333026.1

246. 3  nucleotidase  guanosine 3  phosphate, EC 3.1.3.6
   H2O + 3'-GMP -> Guanosine + Phosphate  (cytosol)
   Genes: WP_143333026.1

247. 3-oxoacyl-[acyl-carrier-protein] reductase (n-C10:0), EC 1.1.1.100, 2.3.1.86, 2.3.1.-, 2.3.1.85
   3-Oxodecanoyl-[acyl-carrier protein] + H+ + NADPH <-> (R)-3-Hydroxydecanoyl-[acyl-carrier protein] + NADP+  (cytosol)
   Genes: WP_143332978.1 or WP_143333036.1 or WP_143333243.1

248. 3-hydroxyacyl-[acyl-carrier-protein] dehydratase (n-C10:0), EC 4.2.1.60, 4.2.1.61, 2.3.1.86, 2.3.1.-, 2.3.1.85, 4.2.1.58, 4.2.1.59
   (R)-3-Hydroxydecanoyl-[acyl-carrier protein] -> H2O + Trans-Dec-2-enoyl-[acyl-carrier protein]  (cytosol)
   Genes: WP_077863164.1

249. 3-oxoacyl-[acyl-carrier-protein] reductase (n-C12:0), EC 1.1.1.100, 2.3.1.86, 2.3.1.-, 2.3.1.85
   3-Oxododecanoyl-[acyl-carrier protein] + H+ + NADPH <-> (R)-3-Hydroxydodecanoyl-[acyl-carrier protein] + NADP+  (cytosol)
   Genes: WP_143332978.1 or WP_143333036.1 or WP_143333243.1

250. 3-hydroxyacyl-[acyl-carrier-protein] dehydratase (n-C12:0), EC 4.2.1.60, 4.2.1.61, 2.3.1.86, 2.3.1.-, 2.3.1.85, 4.2.1.58, 4.2.1.59
   (R)-3-Hydroxydodecanoyl-[acyl-carrier protein] -> H2O + Trans-Dodec-2-enoyl-[acyl-carrier protein]  (cytosol)
   Genes: WP_077863164.1

251. 3-oxoacyl-[acyl-carrier-protein] reductase (n-C14:0), EC 1.1.1.100, 2.3.1.86, 2.3.1.-, 2.3.1.85
   3-Oxotetradecanoyl-[acyl-carrier protein] + H+ + NADPH <-> (R)-3-Hydroxytetradecanoyl-[acyl-carrier protein] + NADP+  (cytosol)
   Genes: WP_143332978.1 or WP_143333036.1 or WP_143333243.1

252. 3-hydroxyacyl-[acyl-carrier-protein] dehydratase (n-C14:0), EC 4.2.1.61, 2.3.1.86, 2.3.1.-, 2.3.1.85, 4.2.1.59
   (R)-3-Hydroxytetradecanoyl-[acyl-carrier protein] -> H2O + Trans-Tetradec-2-enoyl-[acyl-carrier protein]  (cytosol)
   Genes: WP_077863164.1

253. 3-oxoacyl-[acyl-carrier-protein] reductase (n-C16:0), EC 1.1.1.100, 2.3.1.86, 2.3.1.-, 2.3.1.85
   3-Oxohexadecanoyl-[acyl-carrier protein] + H+ + NADPH <-> R-3-hydroxypalmitoyl-[acyl-carrier protein] + NADP+  (cytosol)
   Genes: WP_143332978.1 or WP_143333036.1 or WP_143333243.1

254. 3-hydroxyacyl-[acyl-carrier-protein] dehydratase (n-C16:0), EC 4.2.1.61, 2.3.1.86, 2.3.1.-, 2.3.1.85, 4.2.1.59
   R-3-hydroxypalmitoyl-[acyl-carrier protein] -> H2O + Trans-Hexadec-2-enoyl-[acyl-carrier protein]  (cytosol)
   Genes: WP_077863164.1

255. 3-oxoacyl-[acyl-carrier-protein] reductase (n-C6:0), EC 1.1.1.100, 2.3.1.86, 2.3.1.-, 2.3.1.85
   3-Oxohexanoyl-[acyl-carrier protein] + H+ + NADPH <-> (R)-3-Hydroxyhexanoyl-[acyl-carrier protein] + NADP+  (cytosol)
   Genes: WP_143332978.1 or WP_143333036.1 or WP_143333243.1

256. 3-hydroxyacyl-[acyl-carrier-protein] dehydratase (n-C6:0), EC 2.3.1.86, 2.3.1.-, 2.3.1.85, 4.2.1.58, 4.2.1.59
   (R)-3-Hydroxyhexanoyl-[acyl-carrier protein] -> H2O + Trans-Hex-2-enoyl-[acyl-carrier protein]  (cytosol)
   Genes: WP_077863164.1

257. 3-oxoacyl-[acyl-carrier-protein] reductase (n-C8:0), EC 1.1.1.100, 2.3.1.86, 2.3.1.-, 2.3.1.85
   3-Oxooctanoyl-[acyl-carrier protein] + H+ + NADPH <-> (R)-3-Hydroxyoctanoyl-[acyl-carrier protein] + NADP+  (cytosol)
   Genes: WP_143332978.1 or WP_143333036.1 or WP_143333243.1

258. 3-hydroxyacyl-[acyl-carrier-protein] dehydratase (n-C8:0), EC 4.2.1.61, 2.3.1.86, 2.3.1.-, 2.3.1.85, 4.2.1.58, 4.2.1.59
   (R)-3-Hydroxyoctanoyl-[acyl-carrier protein] -> H2O + Trans-Oct-2-enoyl-[acyl-carrier protein]  (cytosol)
   Genes: WP_077863164.1

259. 6 hydroxynicotinic acid monooxygenase, EC 1.14.13.114
   2 H+ + NADH + O2 + 6-Hydroxynicotinate -> CO2 + H2O + NAD+ + 2,5-Dihydroxypyridine  (cytosol)

260. 2 5 dihydroxypyridine dioxygenase, EC 1.13.11.9
   O2 + 2,5-Dihydroxypyridine -> H+ + N-Formyl maleamic acid  (cytosol)

261. N Formyl maleate deformylase, EC 3.5.1.106
   H2O + N-Formyl maleamic acid -> Formate + H+ + Maleamate  (cytosol)

262. Pyrazinamidase, EC 3.5.1.107
   H2O + Maleamate -> Ammonium + Maleate  (cytosol)
   Genes: WP_112767618.1

263. N-acetylglucosamine kinase, EC 2.7.1.59
   N-Acetyl-D-glucosamine + ATP -> N-Acetyl-D-glucosamine 6-phosphate + ADP + H+  (cytosol)

264. N-acetylmuramate 6-phosphate hydrolase, EC 4.2.1.126
   N-acetylmuramate 6-phosphate + H2O -> N-Acetyl-D-glucosamine 6-phosphate + D-Lactate  (cytosol)

265. Acyl-CoA dehydrogenase (octanoyl-CoA), EC 1.3.8.7, 1.3.99.-, 1.3.8.8, 1.3.99.3, 1.3.3.6
   FAD + Octanoyl-CoA (n-C8:0CoA) <-> FADH2 + Trans-Oct-2-enoyl-CoA  (cytosol)

266. 3-hydroxyacyl-CoA dehydratase (3-hydroxyoctanoyl-CoA), EC 4.2.1.74, 4.2.1.17
   (S)-3-Hydroxyoctanoyl-CoA <-> H2O + Trans-Oct-2-enoyl-CoA  (cytosol)
   Genes: WP_112778781.1

267. Acyl-CoA dehydrogenase (dodecanoyl-CoA), EC 1.3.8.7, 1.3.99.-, 1.3.8.8, 1.3.99.3, 1.3.3.6
   Dodecanoyl-CoA (n-C12:0CoA) + FAD -> Trans-Dodec-2-enoyl-CoA + FADH2  (cytosol)

268. 3-hydroxyacyl-CoA dehydratase (3-hydroxydodecanoyl-CoA), EC 4.2.1.74, 4.2.1.17
   (S)-3-Hydroxydodecanoyl-CoA <-> Trans-Dodec-2-enoyl-CoA + H2O  (cytosol)
   Genes: WP_112778781.1

269. Acetylornithine deacetylase, EC 3.5.1.14, 3.5.1.16
   N2-Acetyl-L-ornithine + H2O -> Acetate + L Ornithine  (cytosol)
   Genes: WP_143333712.1

270. Adenylate kinase, EC 2.7.4.3
   AMP + ATP <-> 2 ADP  (cytosol)
   Genes: WP_004635009.1

271. S-adenosylhomocysteine nucleosidase, EC 3.2.2.9
   S-Adenosyl-L-homocysteine + H2O -> Adenine + S-Ribosyl-L-homocysteine  (cytosol)
   Genes: WP_143333536.1